GMP biosynthesis in Gemmatimonas aurantiaca (strain DSM 14586 / JCM 11422 / NBRC 100505 / T-27)

Class: Purine metabolism

Sub-pathway: GMP from XMP (L-Gln route)
Step 1 of 1: GMP synthase [glutamine-hydrolyzing], gene guaA (GAU_1750), UniProt C1A3W7, EC 6.3.5.2
  XMP + L-glutamine + ATP + H2O = GMP + L-glutamate + AMP + diphosphate + 2 H(+) [RHEA:11680]
  Function: Catalyzes the synthesis of GMP from XMP.
  Evidence for the pathway: by sequence model
